ST3GAL5 (ST3 beta-galactoside alpha-2,3-sialyltransferase 5)
Signalling relations curated in SPIKE. Organism: Homo sapiens.

Upstream: MYC inhibits (-) ST3GAL5 by transcription regulation. MYC putative target genes [Zeller 2006, PMID 17093053]